Protein complexes predicted from mass spectrometry experiments, hu.MAP 3.0, confidence level 6 of 6 (1 is the highest)
Organism: Homo sapiens

Complex 12561.1: VWA5A, SH2B2, IRF6, PRPSAP2, NMT2, JRK, PRPS2, PRPS1L1, PRPS1, KLF5, PRPSAP1, ELF2, SRGAP1, SFTPA2, CDCA7, ACSS2, GMIP, IVNS1ABP
Complex 12562.1: KDM4A, ZNF414, CCL19
Complex 12563.1: AREG, MCAM, LAMA4, SNED1, CD101, IGSF9, CTSZ
Complex 12564.1: TCN2, ARL13A, INTS11, METTL13, INTS12, INTS4, INTS14, INTS2, PLEKHA5, INTS9, INTS13, INTS10, TAS2R7, INTS6
Complex 12565.1: IL2RA, SLC46A1
Complex 12566.1: BLTP3B, DYNC1I1, ZNF609, DYNC1LI2, HMMR, CEP152, DNAL4, KRT18, DYNLT3, PCBP4, DYNLL1, DYNLT1, TP53BP1, DYNC1I2, DYNC1H1, KANK1, GOLGB1, NRF1, LETM2, ARSH, IFFO2, ANKRD20A1, SPATA1, WWC2, SUMO4, FAM117B, FBXO38, TLK2, N4BP2, GLCCI1, ZNF710, DYNLT5, FBXO30, DYNC2I1, DYNLT2B, SECISBP2L, DYNC2I2, DYNLL2, CDADC1, WDR13, SACK1D, DYNLRB1, GPHN, KCNQ5, ZMYM2, TRPS1, TLK1, ZNF608, CIZ1, KNSTRN, DYNC1LI1
Complex 12567.1: OR5F1, FABP1, CCDC25, GNPNAT1
Complex 12568.1: NEBL, KDM5C, TAFA5, LRRC4B
Complex 12569.1: L1TD1, ELMOD1, CHAC1
Complex 12570.1: FRK, PCBP1, PCBP2, SETMAR, SRARP
Complex 12571.1: RAB39B, OTUB2
Complex 12572.1: TEX9, CCDC148
Complex 12573.1: C19orf38, PTGFR, ALKBH7, DNAJC5, PLAAT1
Complex 12574.1: KRT75, LSM14A, STAC
Complex 12575.1: SH2D1B, SEMA7A, MT-ND6, ROR1, IGDCC3, SECTM1, CLEC4A, ROBO1
Complex 12576.1: A1A4F0, PIK3R6, TRIM72, ASRGL1
Complex 12577.1: DCST1, KCNT2, MOSPD2
Complex 12578.1: DNAL1, CAMSAP1, LYG1, KIF3A, MFHAS1
Complex 12579.1: PAK3, ALDH5A1, MSRB2
Complex 12580.1: ZNF320, ZNF253, ZNF18
Complex 12581.1: NEMP2, CASTOR2, KPNA3, KPNA4, NEMP1, RGPD8, NUP155, RGPD1, RGPD2, TPR, RCC1, NUP214, NUP62, RANBP1, RANGAP1, NUP153, RANBP2, KPNA2, NUP98, SEC13, NUP107, SESN2, B2M, SUMO2, NUTF2, RAN, SUMO1, UBE2I, RAE1, NUP160, KPNB1, DLGAP5, GLE1, CDCA2, NUP54, RGPD4, NUP43, NUP37, NUP35, NUP133, SEH1L, POM121, WDR24, NUP88, Q99666, NUP58, KIFC1, NUP85, NUSAP1, CLSTN2, SENP2, RANGRF, AAAS, MIOS, SENP1, NXF1, NXT1, NUP50
Complex 12582.1: YRDC, PHOSPHO1, NECAP2
Complex 12583.1: HAS3, SLC11A2, CTXN1, PAQR7, G6PC3, SLC52A2, ACOT13
Complex 12584.1: LAT, BTC, CLDN17, ECSCR, TIGIT, ZDHHC20, BKGD, ZDHHC6
Complex 12585.1: EEF2K, FKBP6, USP19, OSBP, PDE4A, NXNL2, CDC37L1, OSBP2, OSBPL9
Complex 12586.1: TBC1D8B, DDX60, NXPE3, DNAJC1, KIAA1586, CLEC2D
Complex 12587.1: EXOC5, KRT86, EXOC3, IL1R2, KRT81, PRR30, EXOC8, EXOC6, EXOC4, EXOC2, NCKAP5L, EXOC1, EXOC7, EXOC6B
Complex 12588.1: CXCL1, CXCL2, CXCL3
Complex 12589.1: PCDHGA12, PCDHGB4, PCDHB14, PCDHGB7, PCDHGB6, PCDHGB3, PCDHGB2, PCDHGA9, PCDHGA8, PCDHGA7, PCDHGA5, PCDHGA4, PCDHGA3, PCDHGA10, PCDHA9, PCDHA3, PCDHA11, PCDHAC2
Complex 12590.1: MCC, MSANTD2, AGAP2, STOX2, RASAL2
Complex 12591.1: CD4, ARV1, MDFIC
Complex 12592.1: MAP3K15, TNFSF13B
Complex 12593.1: DGKG, ZC2HC1A
Complex 12594.1: NME4, NPPA, NME1, NME2, Q5VST9
Complex 12595.1: EFCAB7, SHC1, TTC23, IQCE, TTC23L, RFFL, RNF34
Complex 12596.1: FAM9A, NAP1L3, NAP1L2
Complex 12597.1: GMFG, GMFB, PRUNE1, FN3K
Complex 12598.1: APAF1, SLITRK3, DEF8, NLRP7, OMD, PLCB1
Complex 12599.1: LANCL1, MYO7A, FIGN, TBC1D9B
Complex 12600.1: FAM168B, PHGDH, RBFOX2, SLC16A1, SLC25A3, SLC25A11, PGAM5, ATAD3A, YTHDF2, EID1
